Regulation of Apoptosis (SBML model, repository LucaSforza/apricopt-sbml2sim)

Organism: Homo sapiens
Publication: PMID 11432772, PMID 12724336
Annotated as: Reactome R-HSA-169911, GO:0042981

A regulated balance between cell survival and apoptosis is essential for normal development and homeostasis of multicellular organisms (see Matsuzawa, 2001). Defects in control of this balance may contribute to autoimmune disease, neurodegeneration and cancer. Protein ubiquitination and degradation is one of the major mechanisms that regulate apoptotic cell death (reviewed in Yang and Yu 2003).

Compartments: cytosol (size 1.408e-12) GO:0005829; mitochondrial inner membrane GO:0005743; mitochondrial matrix GO:0005759

Species
- ARHGAP10 [cytosol]: symbol species_195125; UniProt A1A4S6 ARHGAP10; Reactome R-HSA-195125; Reactome R-MMU-195125; Reactome R-RNO-195125; Reactome R-CFA-195125; Reactome R-BTA-195125; Reactome R-SSC-195125; Reactome R-DRE-195125. Derived from a Reactome EntityWithAccessionedSequence. This is a protein
- p-T402-PAK2(213-524) [cytosol]: symbol species_211654; UniProt Q13177 PAK2; Reactome R-HSA-211654. Derived from a Reactome EntityWithAccessionedSequence. This is a protein
- perinuclear PAK-2p34:RHG10 complex [cytosol]: symbol species_211729; initial 0; Reactome R-HSA-211729; UniProt A1A4S6 ARHGAP10; UniProt Q13177 PAK2; Reactome R-NUL-211727. Derived from a Reactome Complex. Here is Reactomes nested structure for this complex: (A1A4S6, Q13177). Reactome uses a nested structure for complexes, which cannot be fully represented in SBML Level 3 Version 1 core
- Ubiquitin ligase [cytosol]: symbol species_69593; initial 0; Reactome R-HSA-69593. Derived from a Reactome GenomeEncodedEntity. A peptide or polynucleotide whose sequence is unknown and thus cannot be linked to external sequence databases or used for orthology inference
- OPA1(88-194) [mitochondrial inner membrane]: symbol species_8867509; initial 0; UniProt O60313 OPA1; Reactome R-HSA-8867509; Reactome R-MMU-8867509; Reactome R-RNO-8867509; Reactome R-CFA-8867509; Reactome R-BTA-8867509; Reactome R-SSC-8867509; Reactome R-DRE-8867509. Derived from a Reactome EntityWithAccessionedSequence. This is a protein
- PAK-2p34:RHG10 complex [cytosol]: symbol species_211701; Reactome R-HSA-211701; UniProt A1A4S6 ARHGAP10; UniProt Q13177 PAK2; Reactome R-NUL-211695. Derived from a Reactome Complex. Here is Reactomes nested structure for this complex: (A1A4S6, Q13177). Reactome uses a nested structure for complexes, which cannot be fully represented in SBML Level 3 Version 1 core
- 26S proteasome [cytosol]: symbol species_68819; initial 0; Reactome R-HSA-68819; UniProt P25788 PSMA3; UniProt Q99460 PSMD1; UniProt O00232 PSMD12; UniProt P49720 PSMB3; UniProt Q99436 PSMB7; UniProt P20618 PSMB1; UniProt P28072 PSMB6. Derived from a Reactome Complex. Here is Reactomes nested structure for this complex: (2xP25788, Q99460, O00232, 2xP49720, 2xQ99436, 2xP20618, 2xP28072, P43686, P62195, 2xP25786, 2xP28070, P51665, O00487, Q13200, O00231, Q15008, Q9UNM6, P60896, Q16186, 2xP25789, P48556, 2xP28066, P62333, P35998, P17980, 2xP25787, 2xO14818, 2xP49721, O43242, 2xP28074, P62191, 2xP60900). Reactome uses a nested structure for complexes, which cannot be fully represented in SBML Level 3 Version 1 core
- H2O [mitochondrial matrix]: symbol species_113521; CHEBI:15377; Reactome R-ALL-113521. Derived from a Reactome SimpleEntity. This is a small compound
- OPA1(195-960) [mitochondrial inner membrane]: symbol species_8867513; initial 0; UniProt O60313 OPA1; Reactome R-HSA-8867513; Reactome R-MMU-8867513; Reactome R-RNO-8867513; Reactome R-CFA-8867513; Reactome R-BTA-8867513; Reactome R-SSC-8867513; Reactome R-DRE-8867513. Derived from a Reactome EntityWithAccessionedSequence. This is a protein
- Ub [cytosol]: symbol species_113595; Reactome R-HSA-113595; UniProt P0CG47 UBB; UniProt P62987 UBA52; UniProt P0CG48 UBC; UniProt P62979 RPS27A; Reactome R-MMU-113595; Reactome R-RNO-113595; Reactome R-CFA-113595. Derived from a Reactome DefinedSet. This is a list of alternative entities, any of which can perform the given function
- K48polyUb-p-T402-PAK-2p43 [cytosol]: symbol species_3095873; UniProt Q13177 PAK2; Reactome R-HSA-3095873. Derived from a Reactome EntityWithAccessionedSequence. This is a protein
- OPA1 [mitochondrial inner membrane]: symbol species_8867508; UniProt O60313 OPA1; Reactome R-HSA-8867508; Reactome R-MMU-8867508; Reactome R-RNO-8867508; Reactome R-CFA-8867508; Reactome R-BTA-8867508; Reactome R-SSC-8867508; Reactome R-DRE-8867508. Derived from a Reactome EntityWithAccessionedSequence. This is a protein
- OMA1:Zn2+ [mitochondrial inner membrane]: symbol species_9840234; initial 0; Reactome R-HSA-9840234; UniProt Q96E52 OMA1; CHEBI:29105; Reactome R-MMU-9840234; Reactome R-RNO-9840234; Reactome R-CFA-9840234; Reactome R-BTA-9840234; Reactome R-SSC-9840234. Derived from a Reactome Complex. Here is Reactomes nested structure for this complex: (Q96E52, 29105). Reactome uses a nested structure for complexes, which cannot be fully represented in SBML Level 3 Version 1 core
- Average of species_195125: symbol avg_species_195125; in cytosol; initial 0
- Average of species_211654: symbol avg_species_211654; in cytosol; initial 0
- Average of species_211701: symbol avg_species_211701; in cytosol; initial 0
- Average of species_113521: symbol avg_species_113521; in mitochondrial matrix; initial 0
- Average of species_113595: symbol avg_species_113595; in cytosol; initial 0
- Average of species_3095873: symbol avg_species_3095873; in cytosol; initial 0
- Average of species_8867508: symbol avg_species_8867508; in mitochondrial inner membrane; initial 0
- Average of species_9840234: symbol avg_species_9840234; in mitochondrial inner membrane; initial 0
- Average of species_8867513: symbol avg_species_8867513; in mitochondrial inner membrane; initial 0
- Average of species_68819: symbol avg_species_68819; in cytosol; initial 0
- Average of species_8867509: symbol avg_species_8867509; in mitochondrial inner membrane; initial 0
- Average of species_69593: symbol avg_species_69593; in cytosol; initial 0
- Average of species_211729: symbol avg_species_211729; in cytosol; initial 0

Reactions
1. Ubiquitination of PAK-2p34: p-T402-PAK2(213-524) [cytosol] + Ub [cytosol] => K48polyUb-p-T402-PAK-2p43 [cytosol]
   catalyst: Ubiquitin ligase [cytosol]
   rate = species_69593^10 / (k_activator_modifierspeciesreference_211734_catalyst_69593^10 + species_69593^10) * k_forcat_reaction_211734 * species_211654 * species_113595
   Reactome R-HSA-211734, GO:0004842, EC 6.3.2.19, PMID 12853446, PMID 19754430
   PAK-2p34 is ubiquitinated prior to degradation (Jakobi et al., 2003). Here, ubiquitination of PAK-2p34 is described as occurring in the cytosol. However, to date it is not known whether this occurs in the nucleus or in the cytoplasm. Evidence for this reaction comes from experiments using both human and rabbit proteins. The polyubiquitin synthesized in the reaction is inferred to contain lysine-48 (K48) linkages because the modified protein is targeted to the proteasome (Komander 2009).
2. Rho GTPase-activating protein 10 (RHG10) interacts with caspase-activated PAK-2p34: ARHGAP10 [cytosol] + p-T402-PAK2(213-524) [cytosol] => PAK-2p34:RHG10 complex [cytosol]
   rate = k_forcat_reaction_211716 * species_195125 * species_211654
   Reactome R-HSA-211716, PMID 15471851
   Murine PS-GAP interacts specifically with caspase-activated PAK-2p34, but not active or inactive full-length PAK-2, through a region between the GAP and SH3 domains (Koeppel et al.,2004). Evidence for this reaction comes from experiments using both mouse and rabbit proteins.
3. Interaction of PAK-2p34 with RGH10/ PS-GAP results in accumulation of PAK-2p34 in the perinuclear region: PAK-2p34:RHG10 complex [cytosol] => perinuclear PAK-2p34:RHG10 complex [cytosol]
   rate = k_forcat_reaction_211731 * species_211701
   Reactome R-HSA-211731, PMID 15471851, PMID 12853446
   Following caspase mediated cleavage, PAK-2p34 translocates to the nucleus (Jakobi et al., 2003). The interaction with PS-GAP changes the localization of PAK-2p34 from the nucleus to the perinuclear region (Koeppel et al.,2004).
4. Proteasome mediated degradation of PAK-2p34: K48polyUb-p-T402-PAK-2p43 [cytosol] => Ub [cytosol]
   catalyst: 26S proteasome [cytosol]
   rate = species_68819^10 / (k_activator_modifierspeciesreference_211715_catalyst_68819^10 + species_68819^10) * k_forcat_reaction_211715 * species_3095873
   Reactome R-HSA-211715, GO:0004175, PMID 12853446
   Proteolytically activated PAK-2p34, but not full-length PAK-2, is degraded rapidly by the proteasome (Jakobi et al., 2003). Here, degradation of PAK-2p34 is described as occurring in the cytosol. However, to date it is not known whether this occurs in the nucleus or in the cytoplasm.
5. OMA1 hydrolyses OPA1: H2O [mitochondrial matrix] + OPA1 [mitochondrial inner membrane] => OPA1(88-194) [mitochondrial inner membrane] + OPA1(195-960) [mitochondrial inner membrane]
   catalyst: OMA1:Zn2+ [mitochondrial inner membrane]
   rate = species_9840234^10 / (k_activator_modifierspeciesreference_8867344_catalyst_9840234^10 + species_9840234^10) * k_forcat_reaction_8867344 * species_113521 * species_8867508
   Reactome R-HSA-8867344, GO:0004222, EC 3.4.24.11, EC 3.4.24.14, EC 3.4.24.17, EC 3.4.24.18, EC 3.4.24.19, EC 3.4.24.21, PMID 20038677, PMID 19001017
   Mitochondrial metalloendopeptidase OMA1 (OMA1) is part of the quality control system in the inner membrane of mitochondria. OMA1 controls the cleavage and function of mitochondrial dynamin-like 120 kDa protein (OPA1), a GTPase required for mitochondrial fusion and regulation of apoptosis (Head et al. 2009). OPA1 is suggested to be antiapoptotic and mutations in OPA1 are the most prevalent cause of dominant optic atrophy (DOA), a progressive eye disease which affects retinal ganglion cells in the optic nerve (Yu-Wai-Man et al. 2009).
6. Degredate the output species of the pathway: species_9840234: OMA1:Zn2+ [mitochondrial inner membrane] => (nothing)
   rate = scale_parameter * k_output_species_9840234 * species_9840234
7. Degredate the output species of the pathway: species_8867513: OPA1(195-960) [mitochondrial inner membrane] => (nothing)
   rate = scale_parameter * k_output_species_8867513 * species_8867513
8. Degredate the output species of the pathway: species_68819: 26S proteasome [cytosol] => (nothing)
   rate = scale_parameter * k_output_species_68819 * species_68819
9. Degredate the output species of the pathway: species_8867509: OPA1(88-194) [mitochondrial inner membrane] => (nothing)
   rate = scale_parameter * k_output_species_8867509 * species_8867509
10. Degredate the output species of the pathway: species_69593: Ubiquitin ligase [cytosol] => (nothing)
   rate = scale_parameter * k_output_species_69593 * species_69593
11. Degredate the output species of the pathway: species_211729: perinuclear PAK-2p34:RHG10 complex [cytosol] => (nothing)
   rate = scale_parameter * k_output_species_211729 * species_211729
12. Create input species of the pathway: species_9840234: (nothing) => OMA1:Zn2+ [mitochondrial inner membrane]
   rate = scale_parameter * k_input_species_9840234
13. Create input species of the pathway: species_8867508: (nothing) => OPA1 [mitochondrial inner membrane]
   rate = scale_parameter * k_input_species_8867508
14. Create input species of the pathway: species_113521: (nothing) => H2O [mitochondrial matrix]
   rate = scale_parameter * k_input_species_113521
15. Create input species of the pathway: species_69593: (nothing) => Ubiquitin ligase [cytosol]
   rate = scale_parameter * k_input_species_69593
16. Create input species of the pathway: species_68819: (nothing) => 26S proteasome [cytosol]
   rate = scale_parameter * k_input_species_68819
17. Create input species of the pathway: species_211654: (nothing) => p-T402-PAK2(213-524) [cytosol]
   rate = scale_parameter * k_input_species_211654
18. Create input species of the pathway: species_195125: (nothing) => ARHGAP10 [cytosol]
   rate = scale_parameter * k_input_species_195125

Rules and equations
- d(get_time)/dt = 1
- d(avg_species_195125)/dt = (species_195125 - avg_species_195125) / (get_time + 1e-06)
- d(avg_species_211654)/dt = (species_211654 - avg_species_211654) / (get_time + 1e-06)
- d(avg_species_211701)/dt = (species_211701 - avg_species_211701) / (get_time + 1e-06)
- d(avg_species_113521)/dt = (species_113521 - avg_species_113521) / (get_time + 1e-06)
- d(avg_species_113595)/dt = (species_113595 - avg_species_113595) / (get_time + 1e-06)
- d(avg_species_3095873)/dt = (species_3095873 - avg_species_3095873) / (get_time + 1e-06)
- d(avg_species_8867508)/dt = (species_8867508 - avg_species_8867508) / (get_time + 1e-06)
- d(avg_species_9840234)/dt = (species_9840234 - avg_species_9840234) / (get_time + 1e-06)
- d(avg_species_8867513)/dt = (species_8867513 - avg_species_8867513) / (get_time + 1e-06)
- d(avg_species_68819)/dt = (species_68819 - avg_species_68819) / (get_time + 1e-06)
- d(avg_species_8867509)/dt = (species_8867509 - avg_species_8867509) / (get_time + 1e-06)
- d(avg_species_69593)/dt = (species_69593 - avg_species_69593) / (get_time + 1e-06)
- d(avg_species_211729)/dt = (species_211729 - avg_species_211729) / (get_time + 1e-06)

Parameters
scale_parameter = 1; k_output_species_9840234 = 1; k_output_species_8867513 = 1; k_output_species_68819 = 1; k_output_species_8867509 = 1; k_output_species_69593 = 1; k_output_species_211729 = 1; k_input_species_9840234 = 1e-07; k_input_species_8867508 = 1e-07; k_input_species_113521 = 1e-07; k_input_species_69593 = 1e-07; k_input_species_68819 = 1e-07
k_input_species_211654 = 1e-07; k_input_species_195125 = 1e-07; k_forcat_reaction_211734 = 1; k_activator_modifierspeciesreference_211734_catalyst_69593 = 1; k_forcat_reaction_211716 = 1; k_forcat_reaction_211731 = 1; k_forcat_reaction_211715 = 1; k_activator_modifierspeciesreference_211715_catalyst_68819 = 1; k_forcat_reaction_8867344 = 1; k_activator_modifierspeciesreference_8867344_catalyst_9840234 = 1; get_time (Auxiliary variable used in place of time due to naming restrictions) = 0